MNXR145871: arachidonic acid:oxygen 1-oxidoreductase

Reaction: (5Z,8Z,11Z,14Z)-eicosatetraenoate + [Reduced NADPH---hemoprotein reductase] + O2 = [Oxidized NADPH---hemoprotein reductase] + 20-hydroxy-(5Z,8Z,11Z,14Z)-eicosatetraenoate + H2O
Not balanced or not checked.
Compounds:
- (5Z,8Z,11Z,14Z)-eicosatetraenoate (MNXM1107770; chebi:32395), C20H31O2, charge -1, SMILES CCCCC/C=C\C/C=C\C/C=C\C/C=C\CCCC(=O)[O-]
- [Reduced NADPH---hemoprotein reductase] (MNXM728239; keggC:C03024)
- O2 (MNXM735438; chebi:15379), O2, charge 0, SMILES O=O
- [Oxidized NADPH---hemoprotein reductase] (MNXM729103; keggC:C03161)
- 20-hydroxy-(5Z,8Z,11Z,14Z)-eicosatetraenoate (MNXM732711; chebi:76624), C20H31O3, charge -1, SMILES O=C([O-])CCC/C=C\C/C=C\C/C=C\C/C=C\CCCCCO
- H2O (WATER; mnx:WATER), H2O, charge 0, SMILES [H]O[H]
EC numbers: 1.14.14.80 (long-chain fatty acid omega-monooxygenase)

The same reaction in each source database:
- KEGG R07041 (arachidonic acid:oxygen 1-oxidoreductase): Arachidonate + [Reduced NADPH---hemoprotein reductase] + Oxygen <=> 20-HETE + [Oxidized NADPH---hemoprotein reductase] + H2O
